MNXR164882: 1-phosphatidylinositol-4-phosphate 5-kinase

Reaction: ATP + a 1-acyl-2-arachidonoyl-phosphatidylinositol 4-phosphate = ADP + a 1-acyl-2-arachidonoyl-sn-glycero-3-phospho-D-myo-inositol 4,5-bisphosphate
Not balanced or not checked.
Compounds:
- ATP (MNXM3; chebi:30616), C10H12N5O13P3, charge -4, SMILES NC1=NC=NC2=C1N=CN2[C@@H]1O[C@H](COP(=O)([O-])OP(=O)([O-])OP(=O)([O-])[O-])[C@@H](O)[C@H]1O
- a 1-acyl-2-arachidonoyl-phosphatidylinositol 4-phosphate (MNXM743721; metacycM:1-Acyl-2-Arachidonoyl-PI-4P), C30H46O16P2*, charge -3, SMILES [*]C(=O)OC[C@H](COP(=O)([O-])O[C@H]1[C@H](O)[C@@H](O)[C@H](OP(=O)([O-])[O-])[C@@H](O)[C@H]1O)OC(=O)CCC/C=C\C/C=C\C/C=C\C/C=C\CCCCC
- ADP (MNXM40333; chebi:456216), C10H12N5O10P2, charge -3, SMILES NC1=NC=NC2=C1N=CN2[C@@H]1O[C@H](COP(=O)([O-])OP(=O)([O-])[O-])[C@@H](O)[C@H]1O
- a 1-acyl-2-arachidonoyl-sn-glycero-3-phospho-D-myo-inositol 4,5-bisphosphate (MNXM743739; metacycM:2-Arachidonoyl-Phosphatidylinositols), C30H45O19P3*, charge -5, SMILES [*]C(=O)OC[C@H](COP(=O)([O-])O[C@@H]1[C@H](O)[C@H](O)[C@@H](OP(=O)([O-])[O-])[C@H](OP(=O)([O-])[O-])[C@H]1O)OC(=O)CCC/C=C\C/C=C\C/C=C\C/C=C\CCCCC
EC numbers: 2.7.1.68 (1-phosphatidylinositol-4-phosphate 5-kinase)

The same reaction in each source database:
- MetaCyc RXN-20527: a 1-acyl-2-arachidonoyl-phosphatidylinositol 4-phosphate + ATP => a 1-acyl-2-arachidonoyl-sn-glycero-3-phospho-D-myo-inositol 4,5-bisphosphate + ADP + H+
